MNXR206999: reaction in the MetaNetX namespace

Reaction: Torasemide-M3 (MNXM1560776) + NADP(+) (MNXM5) + H2O (WATER) = O2 (MNXM735438) + NADPH (MNXM738702) + torasemide (MNXM87473)
Mass and charge balanced.
Compounds:
- Torasemide-M3 (MNXM1560776; vmhM:tmdm3), C16H19N4O4S, charge -1, SMILES CC1=C(O)C=CC(N=C2C=CNC=C2S(=O)(=O)NC(=O)[N-]C(C)C)=C1
- NADP(+) (MNXM5; chebi:58349), C21H25N7O17P3, charge -3, SMILES NC(=O)C1=CC=C[N+]([C@@H]2O[C@H](COP(=O)([O-])OP(=O)([O-])OC[C@H]3O[C@@H](N4C=NC5=C4N=CN=C5N)[C@H](OP(=O)([O-])[O-])[C@@H]3O)[C@@H](O)[C@H]2O)=C1
- H2O (WATER; mnx:WATER), H2O, charge 0, SMILES [H]O[H]
- O2 (MNXM735438; chebi:15379), O2, charge 0, SMILES O=O
- NADPH (MNXM738702; chebi:57783), C21H26N7O17P3, charge -4, SMILES NC(=O)C1=CN([C@@H]2O[C@H](COP(=O)([O-])OP(=O)([O-])OC[C@H]3O[C@@H](N4C=NC5=C4N=CN=C5N)[C@H](OP(=O)([O-])[O-])[C@@H]3O)[C@@H](O)[C@H]2O)C=CC1
- torasemide (MNXM87473; chebi:9637), C16H20N4O3S, charge 0, SMILES CC1=CC=CC(NC2=C(S(=O)(=O)NC(=O)NC(C)C)C=NC=C2)=C1

The same reaction in each source database:
- VMH TMDM3hr: O2 + h + Nicotinamide adenine dinucleotide phosphate - reduced + Torasemide => Water + Nicotinamide adenine dinucleotide phosphate + Torasemide-M3
